MNXR163915: dihydrofolate reductase

Reaction: a 7,8-dihydrofolate (MNXM1101092) + NADP(+) (MNXM5) = a folate (MNXM1101143) + NADPH (MNXM738702)
Not balanced or not checked.
EC numbers: 1.5.1.3 (dihydrofolate reductase)

The same reaction in each source database:
- MetaCyc RXN-18357: a 7,8-dihydrofolate + NADP+ <= a folate + NADPH + H+
- ModelSEED rxn46781: NADP + DIHYDROFOLATE-GLU-N = NADPH + H+ + Folates
